phospoprot

Organism: Plasmodium falciparum 3D7
Source: Malaria Parasite Metabolic Pathways (MPMP)

Proteins in the map:
- PF3D7_0802000: glutamate dehydrogenase, putative
- PF3D7_1033100: S-adenosylmethionine decarboxylase/ornithine decarboxylase
- PF3D7_1129000
- PF3D7_1130000
- PF3D7_1430700: NADP-specific glutamate dehydrogenase
- PF3D7_1435300: glutamate synthase [NADH], putative
- PF3D7_0204500: aspartate transaminase
- PF3D7_0309500: asparagine synthetase [glutamine-hydrolyzing], putative
- PF3D7_0405700: lysine decarboxylase, putative
- PF3D7_0413700: lysine decarboxylase-like protein, putative
- PF3D7_0520900: S-adenosyl-L-homocysteine hydrolase adenosylhomocysteinase
- PF3D7_0608800: ornithine aminotransferase
- PF3D7_0922200: S-adenosylmethionine synthetase
- PF3D7_1240000: 3-hydroxyisobutyryl-CoA hydrolase, putative
- PF3D7_0801800: mannose-6-phosphate isomerase, putative
- PF3D7_1012500: phosphoglucomutase, putative
- PF3D7_1015900: enolase
- PF3D7_1120100: phosphoglycerate mutase, putative
- PF3D7_1324900: L-lactate dehydrogenase
- PF3D7_1426700: phosphoenolpyruvate carboxylase
- PF3D7_1436000: glucose-6-phosphate isomerase
- PF3D7_1439900: triosephosphate isomerase
- PF3D7_1444800: fructose-bisphosphate aldolase
- PF3D7_1453800: glucose-6-phosphate dehydrogenase-6-phosphogluconolactonase
- PF3D7_1454700: 6-phosphogluconate dehydrogenase, decarboxylating, putative
- PF3D7_1462800: glyceraldehyde-3-phosphate dehydrogenase
- PF3D7_1471400: diacylglycerol kinase, putative
- PF3D7_0310300: phosphoglycerate mutase, putative
- PF3D7_0312400
- PF3D7_0618500: malate dehydrogenase
- PF3D7_0624000: hexokinase
- PF3D7_0626800: pyruvate kinase
- PF3D7_0915400: ATP-dependent 6-phosphofructokinase
- PF3D7_0922500: phosphoglycerate kinase
- PF3D7_1128300: ATP-dependent 6-phosphofructokinase
- PF3D7_1224000: GTP cyclohydrolase I
- PF3D7_1359100: riboflavin kinase, putative
- PF3D7_0810800: hydroxymethyldihydropterin pyrophosphokinase-dihydropteroate synthase
- PF3D7_1324800: dihydrofolate synthase/folylpolyglutamate synthase
- PF3D7_1327600: nicotinamide/nicotinic acid mononucleotide adenylyltransferase
- PF3D7_1367500: NADH-cytochrome b5 reductase, putative
- PF3D7_1430300: acid phosphatase, putative
- PF3D7_1437400: pantothenate kinase 2
- PF3D7_0616000: pyridoxal kinase
- PF3D7_0621200: pyridoxine biosynthesis protein PDX1
- PF3D7_0627500: protein DJ-1
- PF3D7_1469600: acetyl-coa carboxylase
- PF3D7_0629100
- PF3D7_0731600: acyl-CoA synthetase
- PF3D7_1372400: acyl-CoA synthetase
- PF3D7_1147500: protein farnesyltransferase subunit beta
- PF3D7_1212500: glycerol-3-phosphate 1-O-acyltransferase
- PF3D7_0920000: elongation of fatty acids protein, putative
- PF3D7_1476800: lysophospholipase, putative
- PF3D7_0625000: sphingomyelin synthase 1, putative
- PF3D7_0720700: phosphoinositide-binding protein px1
- PF3D7_0922900: 3-oxoacyl-[acyl-carrier-protein] reductase
- PF3D7_0627800: acetyl-CoA synthetase
- PF3D7_0810000: acyl-CoA binding protein, putative
- PF3D7_0215300: acyl-CoA synthetase
- PF3D7_0525100: acyl-CoA synthetase
- PF3D7_1200700
- PF3D7_0619500: acyl-CoA synthetase
- PF3D7_1238800: acyl-CoA synthetase
- PF3D7_1119000: acyl-CoA-binding protein, putative
- PF3D7_1001600: exported lipase 2
- PF3D7_0628300: choline/ethanolaminephosphotransferase, putative
- PF3D7_1316600: CTP:phosphocholine cytidylyltransferase
- PF3D7_1409900: cytidine diphosphate-diacylglycerol synthase
- PF3D7_0930500: diacylglycerol kinase, putative
- PF3D7_1124600: ethanolamine kinase
- PF3D7_1347700: ethanolamine-phosphate cytidylyltransferase
- PF3D7_1369000: glycosylphosphatidylinositol anchor attachment 1 protein, putative
- PF3D7_0303200: lipin, putative
- PF3D7_0920800: inosine-5'-monophosphate dehydrogenase
- PF3D7_0802400: cyclin-like protein, putative
- PF3D7_1316100: inositol polyphosphate kinase, putative
- PF3D7_0705500
- PF3D7_0605900: elongation of fatty acids protein, putative
- PF3D7_0709700: monoglyceride lipase
- PF3D7_0710200: conserved Plasmodium protein, unknown function
- PF3D7_0511800: inositol-3-phosphate synthase
- PF3D7_0618900: phosphatidylinositol N-acetylglucosaminyltransferase subunit GPI1
- PF3D7_1124100: beach domain-containing protein, putative
- PF3D7_1131800: oxysterol-binding protein, putative
- PF3D7_0311300
- PF3D7_0515300: phosphatidylinositol 3-kinase
- PF3D7_0509800: phosphatidylinositol 4-kinase beta
- PF3D7_0419900: phosphatidylinositol 4-kinase, putative
- PF3D7_1141400: phosphatidylinositol N-acetylglucosaminyltransferase subunit H, putative
- PF3D7_1351000: phosphatidylinositol transfer protein, putative
- PF3D7_0110600: phosphatidylinositol-4-phosphate 5-kinase
- PF3D7_1343000: phosphoethanolamine N-methyltransferase
- PF3D7_0704400: phosphoinositide-binding protein, putative
- PF3D7_0721200: conserved Plasmodium protein, unknown function
- PF3D7_1013500: phosphoinositide-specific phospholipase C
- PF3D7_0209100: patatin-like phospholipase 1; PNPLA1
- PF3D7_0814400
- PF3D7_0626400
- PF3D7_1238600: sphingomyelin phosphodiesterase
- PF3D7_1442500
- PF3D7_1239000
- PF3D7_1321500
- PF3D7_0802600: Adenylyl cyclase, Acb
- PF3D7_1008900: adenylate kinase
- PF3D7_1012400: hypoxanthine-guanine phosphoribosyltransferase
